Text mining of the figure suggests these Homo sapiens genes: JAK2, CBL, PTPN11, NF1, BAP1, SF3B1, ASXL1, TET2, RUNX1, SRSF2

Caption: Mechanisms of key mutations in gene categories represented in MDS/MPN overlap syndromes. This figure illustrates the top represented mutated genes in each of four categories: signaling (pink), epigenetic (green), transcription (blue), and splicing (orange). Key mutated genes in each panel are highlighted by lightning, and the color red corresponds to gain-of-function (GOF) mutations, whereas the color blue denotes a loss-of-function (LOF) or dominant negative (DN) mutant effect. Other RAS pathway genes* include NRAS, KRAS, CBL, PTPN11, and NF1.
Paper: Genomics of myelodysplastic syndrome/myeloproliferative neoplasm overlap syndromes. Mrinal M. Patnaik, et al. Hematology Am Soc Hematol Educ Program. 2020 Dec 4;2020(1):450-459. PMC7727543, F1
Pathway figure: Key mutations in gene categories represented in MDS/MPN overlap syndromes
